Lysine regulon
Clostridium cellulolyticum H10, RegPrecise 3

Biological process: Lysine biosynthesis
Effector: Lysine
Regulator family: RF00168
Regulog: Lysine - Clostridiaceae
Regulator type: RNA regulatory element
Size: 3 genes in 1 operons
Method: comparative genomics reconstruction; positions are relative to the first gene's start codon

Regulated operons:
Operon dapA-dapB-lysC2
  Element: TATGTAAGATAGAGG... at -277 (score 112.1)
  dapA (Ccel_0526): Dihydrodipicolinate synthase (EC 4.2.1.52)
  dapB (Ccel_0525): Dihydrodipicolinate reductase (EC 1.3.1.26)
  lysC2 (Ccel_0524): Aspartokinase II ( EC:2.7.2.4 )
